MNXR158039: 3-hydroxacyl-CoA dehydrogenase (14:1 3-hydroxy-(5Z))

Reaction: 3-hydroxy-(5Z)-tetradecenoyl-CoA (MNXM1091839) + NAD(+) (MNXM8) = 3-oxo-(5Z)-tetradecenoyl-CoA (MNXM1091913) + NADH (MNXM10)
Not balanced or not checked.
Compounds:
- 3-hydroxy-(5Z)-tetradecenoyl-CoA (MNXM1091839; biggM:3htd5coa)
- NAD(+) (MNXM8; chebi:57540), C21H26N7O14P2, charge -1, SMILES NC(=O)C1=CC=C[N+]([C@@H]2O[C@H](COP(=O)([O-])OP(=O)([O-])OC[C@H]3O[C@@H](N4C=NC5=C4N=CN=C5N)[C@H](O)[C@@H]3O)[C@@H](O)[C@H]2O)=C1
- 3-oxo-(5Z)-tetradecenoyl-CoA (MNXM1091913; biggM:3otd5coa)
- NADH (MNXM10; chebi:57945), C21H27N7O14P2, charge -2, SMILES NC(=O)C1=CN([C@@H]2O[C@H](COP(=O)([O-])OP(=O)([O-])OC[C@H]3O[C@@H](N4C=NC5=C4N=CN=C5N)[C@H](O)[C@@H]3O)[C@@H](O)[C@H]2O)C=CC1

The same reaction in each source database:
- BiGG HADH141_3H5Z_m (3-hydroxacyl-CoA dehydrogenase (14:1 3-hydroxy-(5Z))): H+ + Nicotinamide adenine dinucleotide - reduced + 3-oxo-(5Z)-tetradecenoyl-CoA = Nicotinamide adenine dinucleotide + 3-hydroxy-(5Z)-tetradecenoyl-CoA
